Transcription factor: RFX1 (regulatory factor X1)
Species: Homo sapiens
Database: TRRUST v2
Content: regulatory links found by sentence-based text mining and checked by hand

Activated targets (1):
- COL1A2 (collagen type I alpha 2 chain): PMID 16464847

Repressed targets (3):
- MAP1A (microtubule associated protein 1A): PMID 12411430
- MYC (MYC proto-oncogene, bHLH transcription factor): PMID 10918054, 12032779
- PCNA (proliferating cell nuclear antigen): PMID 10336433

Targets, direction not stated (11):
- CD70 (CD70 molecule): PMID 21192791
- CIITA (class II major histocompatibility complex transactivator): PMID 1505960
- FGF1 (fibroblast growth factor 1): PMID 20189986, 22415835
- HDAC1 (histone deacetylase 1): PMID 16464847
- HLA-DMB (major histocompatibility complex, class II, DM beta): PMID 11889043
- HLA-DOB (major histocompatibility complex, class II, DO beta): PMID 12938212
- HLA-DPB1 (major histocompatibility complex, class II, DP beta 1): PMID 11889043
- HLA-DRA (major histocompatibility complex, class II, DR alpha): PMID 11889043
- IL5RA (interleukin 5 receptor subunit alpha): PMID 10330134, 10706293
- ITGAL (integrin subunit alpha L): PMID 21192791
- MSLN (mesothelin): PMID 23025254
